ULK3: pathway-derived functional interactions
Reactome functional interaction network. Organism: Homo sapiens.

ULK3 acts on [catalysis] GLI1, GLI2, GLI3.
ULK3 is functionally linked, without direction, to [same complex] SUFU.